Pathway: IMP biosynthesis via de novo pathway
Organism: Parafrankia sp. (strain EAN1pec)

Class: Purine metabolism

Sub-pathway: 5-amino-1-(5-phospho-D-ribosyl)imidazole from N(2)-formyl-N(1)-(5-phospho-D-ribosyl)glycinamide
Step 1 of 2: Phosphoribosylformylglycinamidine synthase subunit PurL, gene purL (Franean1_0155), UniProt A8LCI3, EC 6.3.5.3
  N(2)-formyl-N(1)-(5-phospho-beta-D-ribosyl)glycinamide + L-glutamine + ATP + H2O = 2-formamido-N(1)-(5-O-phospho-beta-D-ribosyl)acetamidine + L-glutamate + ADP + phosphate + H(+) [RHEA:17129]
  Location: Cytoplasm
  Function: Part of the phosphoribosylformylglycinamidine synthase complex involved in the purines biosynthetic pathway. Catalyzes the ATP-dependent conversion of formylglycinamide ribonucleotide (FGAR) and glutamine to yield formylglycinamidine ribonucleotide (FGAM) and glutamate. The FGAM synthase complex is composed of three subunits. PurQ produces an ammonia molecule by converting glutamine to glutamate. PurL transfers the ammonia molecule to FGAR to form FGAM in an ATP-dependent manner. PurS interacts with PurQ and PurL and is thought to assist in the transfer of the ammonia molecule from PurQ to PurL.
  Evidence for the pathway: by sequence model
